MNXR158611: 3-Hydroxyacyl Coenzyme A Dehydrogenase

Reaction: NADH + 3-oxohexacosanoyl-CoA + H(+) = (3R)-hydroxyhexacosanoyl-CoA + NAD(+)
Mass and charge balanced.
Compounds:
- NADH (MNXM10; chebi:57945), C21H27N7O14P2, charge -2, SMILES NC(=O)C1=CN([C@@H]2O[C@H](COP(=O)([O-])OP(=O)([O-])OC[C@H]3O[C@@H](N4C=NC5=C4N=CN=C5N)[C@H](O)[C@@H]3O)[C@@H](O)[C@H]2O)C=CC1
- 3-oxohexacosanoyl-CoA (MNXM1106079; chebi:73980), C47H80N7O18P3S, charge -4, SMILES CCCCCCCCCCCCCCCCCCCCCCCC(=O)CC(=O)SCCNC(=O)CCNC(=O)[C@H](O)C(C)(C)COP(=O)([O-])OP(=O)([O-])OC[C@H]1O[C@@H](N2C=NC3=C2N=CN=C3N)[C@H](O)[C@@H]1OP(=O)([O-])[O-]
- H(+) (MNXM1; mnx:PROTON), H, charge 1, SMILES [H+]
- (3R)-hydroxyhexacosanoyl-CoA (MNXM1105926; chebi:76378), C47H82N7O18P3S, charge -4, SMILES CCCCCCCCCCCCCCCCCCCCCCC[C@@H](O)CC(=O)SCCNC(=O)CCNC(=O)[C@H](O)C(C)(C)COP(=O)([O-])OP(=O)([O-])OC[C@H]1O[C@@H](N2C=NC3=C2N=CN=C3N)[C@H](O)[C@@H]1OP(=O)([O-])[O-]
- NAD(+) (MNXM8; chebi:57540), C21H26N7O14P2, charge -1, SMILES NC(=O)C1=CC=C[N+]([C@@H]2O[C@H](COP(=O)([O-])OP(=O)([O-])OC[C@H]3O[C@@H](N4C=NC5=C4N=CN=C5N)[C@H](O)[C@@H]3O)[C@@H](O)[C@H]2O)=C1

The same reaction in each source database:
- BiGG HMR_3059 (3-Hydroxyacyl Coenzyme A Dehydrogenase): 3 Oxohexacosyl CoA C47H80N7O18P3S + H+ + Nicotinamide adenine dinucleotide - reduced = Nicotinamide adenine dinucleotide + 3-Hydroxyhexacosanoyl Coenzyme A
- Rhea 78635: 3-oxohexacosanoyl-CoA + NADH + H(+) = (3R)-hydroxyhexacosanoyl-CoA + NAD(+)
- VMH HMR_3059: Nicotinamide adenine dinucleotide + 3-Hydroxyhexacosanoyl Coenzyme A => h + Nicotinamide adenine dinucleotide - reduced + 3-Oxohexacosyl-CoA
